MNXR165414: trans-cinnamate 4-monooxygenase

Reaction: reduced [NADPH--hemoprotein reductase] + (E)-cinnamate + O2 = oxidized [NADPH--hemoprotein reductase] + (E)-4-coumarate + H2O
Not balanced or not checked.
Compounds:
- reduced [NADPH--hemoprotein reductase] (MNXM1090405; rheaG:11964)
- (E)-cinnamate (MNXM1371727; chebi:15669), C9H7O2, charge -1, SMILES O=C([O-])/C=C/C1=CC=CC=C1
- O2 (MNXM735438; chebi:15379), O2, charge 0, SMILES O=O
- oxidized [NADPH--hemoprotein reductase] (MNXM1090406; rheaG:11965)
- (E)-4-coumarate (MNXM1370019; chebi:12876), C9H7O3, charge -1, SMILES O=C([O-])/C=C/C1=CC=C(O)C=C1
- H2O (WATER; mnx:WATER), H2O, charge 0, SMILES [H]O[H]
EC numbers: 1.14.14.91 (trans-cinnamate 4-monooxygenase)

The same reaction in each source database:
- Rhea 10608: (E)-cinnamate + reduced [NADPH--hemoprotein reductase] + O2 = (E)-4-coumarate + oxidized [NADPH--hemoprotein reductase] + H2O + H(+)
